A KEGG ortholog group

Pathways:
* Legionellosis (map05134)

The ortholog described above: effector protein SidC
KEGG ortholog K15482
Symbol: sidC
